Nrn1l (MGI:MGI:2443642)
Organism: Mus musculus
Type: Gene Ontology causal activity model

Annotated activities:
- Nrn1l has identical protein binding; input Nrn1l [physical interaction: PMID 18265009]
- Nrn1l acts causally upstream of or within neuron projection extension [direct assay: PMID 18265009]
- Nrn1l has protein binding; input Nrn1 [physical interaction: PMID 18265009]
Other statements:
- Nrn1l (located in axon) [direct assay: PMID 18265009]
- Nrn1l (located in extracellular region) [direct assay: PMID 18265009]
- Nrn1l (located in membrane) [direct assay: PMID 18265009]
- Nrn1l (located in plasma membrane) [direct assay: PMID 18265009]